Transgenic Tobacco Overexpressing Brassica juncea HMG-CoA Synthase 1 Shows Increased Plant Growth, Pod Size and Seed Yield
Transgenic Tobacco Overexpressing Brassica juncea HMG-CoA Synthase 1 Shows Increased Plant Growth, Pod Size and Seed Yield. Pan Liao, et al. PLoS One. 2014;9(5):e98264. PMC4029903, F1

Enzymes are shown in bold. Pathway inside the mitochondria and plastid are boxed. Arrows between cytosolic and plastid compartments represent metabolic flow between them (greater arrow for more flux). Abbreviations: ABA, abscisic acid; AACT, acetoacetyl-CoA thiolase; BR6OX2, brassinosteroid-6-oxidase 2; CYP710A1, sterol C-22 desaturase; CYP85A1, cytochrome P450 monooxygenase; DMAPP, dimethylallyl diphosphate; DWF1, delta-24 sterol reductase; DXR, 1-deoxy-D-xylulose 5-phosphate reductoisomerase; DXS, 1-deoxy-D-xylulose 5-phosphate synthase; FPP, farnesyl diphosphate; GA-3-P, glyceraldehyde-3-phosphate; FPPS, farnesyl diphosphate synthase; GAs, gibberellins; GGPP, geranylgeranyl diphosphate; GGPPS, geranylgeranyl diphosphate synthase; GPP, geranyl diphosphate; HMG-CoA, 3-hydroxy-3-methylglutaryl-CoA; HMGS, 3-hydroxy-3-methylglutaryl-CoA synthase; HMGR, 3-hydroxy-3-methylglutaryl-CoA reductase; IPP, isopentenyl diphosphate; IPPI, isopentenyl/dimethylallyl diphosphate isomerase; Q10, coenzyme Q10; SMT, sterol methyltransferase; SQS, squalene synthase. HMGS is marked in red colour. The expression levels of enzymes analysed in this work are marked in blue colour.

Text mining of the figure suggests these Homo sapiens genes: SERPINA3, PLAC8, AGO2, EVC, GAST
